# PIGQ, phosphatidylinositol glycan anchor biosynthesis, class Q (Homo sapiens)

Lipid-related gene in the LIPID MAPS Proteome Database (LMP001145). Gene ID 9091. UniProt Q9BRB3.

Synonyms: GPI1; c407A10.1
Map Location: 16p13.3
EC Number: 2.4.1.198
Summary: This gene is involved in the first step in glycosylphosphatidylinositol (GPI)-anchor biosynthesis. The GPI-anchor is a glycolipid found on many blood cells and serves to anchor proteins to the cell surface. This gene encodes a N-acetylglucosaminyl transferase component that is part of the complex that catalyzes transfer of N-acetylglucosamine (GlcNAc) from UDP-GlcNAc to phosphatidylinositol (PI). Alternatively spliced transcript variants encoding different isoforms have been found for this gene. [provided by RefSeq, Jun 2012]
Catalytic Activity: UDP-N-acetyl-D-glucosamine + 1-phosphatidyl- 1D-myo-inositol = UDP + 6-(N-acetyl-alpha-D-glucosaminyl)-1- phosphatidyl-1D-myo-inositol.
Function: Part of the complex catalyzing the transfer of N- acetylglucosamine from UDP-N-acetylglucosamine to phosphatidylinositol, the first step of GPI biosynthesis.
Pathway: Glycolipid biosynthesis; glycosylphosphatidylinositol- anchor biosynthesis.
Similarity: Belongs to the PIGQ family.
Subcellular Location: Membrane ; Multi-pass membrane protein .
Subunit: Associates with PIGA, PIGC, PIGH, PIGP and DPM2. The latter is not essential for activity.
KEGG pathways: Glycosylphosphatidylinositol(GPI)-anchor biosynthesis; Metabolic pathways
Reactome pathways: Synthesis of glycosylphosphatidylinositol (GPI)
GO function: phosphatidylinositol N-acetylglucosaminyltransferase activity (IEA)
GO process: carbohydrate metabolic process (TAS); cellular protein metabolic process (TAS); C-terminal protein lipidation (TAS); post-translational protein modification (TAS); preassembly of GPI anchor in ER membrane (TAS)
GO component: endoplasmic reticulum membrane (TAS); glycosylphosphatidylinositol-N-acetylglucosaminyltransferase (GPI-GnT) complex (IEA); integral component of membrane (IEA)
Domains: N-acetylglucosaminyl transferase component